Reaction: (3S,5S)-carbapenam-3-caboxylate (MNXM7927) = (3S,5R)-carbapenam (MNXM9422)
Mass and charge balanced.
Compounds:
- (3S,5S)-carbapenam-3-caboxylate (MNXM7927; chebi:73939), C7H8NO3, charge -1, SMILES O=C([O-])[C@@H]1CC[C@H]2CC(=O)N21
- (3S,5R)-carbapenam (MNXM9422; metacycM:CPD-9376), C7H8NO3, charge -1, SMILES O=C([O-])[C@@H]1CC[C@@H]2CC(=O)N21

The same reaction in each source database:
- MetaCyc: (3S,5S)-carbapenam-3-carboxylate => (3S,5R)-carbapenam
- ModelSEED: (3S,5S)-Carbapenam-3-carboxylate = (3S,5R)-carbapenam

Names: RXN-8950.c

Source identifiers: MetaCyc RXN-8950, ModelSEED rxn25261
MetaNetX MNXR122564
